Glutathione biosynthesis in Shewanella halifaxensis (strain HAW-EB4)

Class: Sulfur metabolism

Sub-pathway: glutathione from L-cysteine and L-glutamate
Step 1 of 2: Glutamate--cysteine ligase, gene gshA (Shal_1241), UniProt B0TK23, EC 6.3.2.2
  L-cysteine + L-glutamate + ATP = gamma-L-glutamyl-L-cysteine + ADP + phosphate + H(+) [RHEA:13285]
  Evidence for the pathway: by sequence model
